Pathway: protein glycosylation
Organism: Haloferax volcanii (strain ATCC 29605 / DSM 3757 / JCM 8879 / NBRC 14742 / NCIMB 2012 / VKM B-1768 / DS2) (Halobacterium volcanii)

Class: Protein modification

Member: Low-salt glycan biosynthesis hexosyltransferase Agl10, gene agl10 (HVO_2049), UniProt D4GU63, EC 2.4.1.-
  Function: Hexosyltransferase involved in N-glycan biosynthetic pathway that takes place under low-salt conditions (1.75 M instead of 3.4 M). Participates in the formation of the tetrasaccharide present at 'Asn-532' of S-layer glycoprotein Csg, consisting of a sulfated hexose, 2 hexoses and rhamnose. Involved in the addition of final rhamnose (sugar 4) of the tetrasaccharide on the dolichol phosphate carrier.
  Evidence for the pathway: experimental (PMID:24194539)
Member: Low-salt glycan biosynthesis nucleotidyltransferase Agl11, gene agl11 (HVO_2057), UniProt D4GU70, EC 2.7.7.-
  Cofactors: Mg(2+)
  Function: Nucleotidyltransferase involved in N-glycan biosynthetic pathway that takes place under low-salt conditions (1.75 M instead of 3.4 M). Participates in the formation of the tetrasaccharide present at 'Asn-532' of S-layer glycoprotein Csg, consisting of a sulfated hexose, 2 hexoses and rhamnose. Involved in the addition of final rhamnose (sugar 4) of the tetrasaccharide on the dolichol phosphate carrier.
  Evidence for the pathway: experimental (PMID:24194539)
Member: Low-salt glycan biosynthesis protein Agl12, gene agl12 (HVO_2059), UniProt D4GU72, EC 4.2.1.-
  Cofactors: NAD(+)
  Function: Lyase involved in N-glycan biosynthetic pathway that takes place under low-salt conditions (1.75 M instead of 3.4 M). Participates in the formation of the tetrasaccharide present at 'Asn-532' of S-layer glycoprotein Csg, consisting of a sulfated hexose, 2 hexoses and rhamnose. Involved in the addition of final rhamnose (sugar 4) of the tetrasaccharide on the dolichol phosphate carrier.
  Evidence for the pathway: experimental (PMID:24194539)
Member: Probable low-salt glycan biosynthesis epimerase Agl13, gene agl13 (HVO_2056), UniProt D4GU69, EC 5.1.3.-
  Function: Epimerase involved in N-glycan biosynthetic pathway that takes place under low-salt conditions (1.75 M instead of 3.4 M). Participates in the formation of the tetrasaccharide present at 'Asn-532' of S-layer glycoprotein Csg, consisting of a sulfated hexose, 2 hexoses and rhamnose. Involved in the addition of final rhamnose (sugar 4) of the tetrasaccharide on the dolichol phosphate carrier.
  Evidence for the pathway: experimental (PMID:24194539)
Member: Probable low-salt glycan biosynthesis reductase Agl14, gene agl14 (HVO_2058), UniProt D4GU71, EC 1.1.1.-
  Function: Reductase involved in N-glycan biosynthetic pathway that takes place under low-salt conditions (1.75 M instead of 3.4 M). Participates in the formation of the tetrasaccharide present at 'Asn-532' of S-layer glycoprotein Csg, consisting of a sulfated hexose, 2 hexoses and rhamnose. Involved in the addition of final rhamnose (sugar 4) of the tetrasaccharide on the dolichol phosphate carrier.
  Evidence for the pathway: experimental (PMID:24194539)
Member: Probable low-salt glycan biosynthesis flippase Agl15, gene agl15 (HVO_2055), UniProt D4GU68
  Location: Cell membrane; Multi-pass membrane protein
  Function: Flippase involved in N-glycan biosynthetic pathway that takes place under low-salt conditions (1.75 M instead of 3.4 M). Participates in the formation of the tetrasaccharide present at 'Asn-532' of S-layer glycoprotein Csg, consisting of a sulfated hexose, 2 hexoses and rhamnose. Probably moves the tetrasaccharide from the cytosolic to the extracytosolic side of the membrane.
  Evidence for the pathway: experimental (PMID:24194539)
Member: Low-salt glycan biosynthesis hexosyltransferase Agl5, gene agl5 (HVO_2053), UniProt D4GU66, EC 2.4.1.-
  Function: Hexosyltransferase involved in N-glycan biosynthetic pathway that takes place under low-salt conditions (1.75 M instead of 3.4 M). Participates in the formation of the tetrasaccharide present at 'Asn-532' of S-layer glycoprotein Csg, consisting of a sulfated hexose, 2 hexoses and rhamnose. Together with Agl6, mediates the addition of sugars 1 and 2 to dolichol phosphate in the tetrasaccharide.
  Evidence for the pathway: experimental (PMID:24194539)
Member: Low-salt glycan biosynthesis hexosyltransferase Agl6, gene agl6 (HVO_2061), UniProt D4GU74, EC 2.4.1.-
  Location: Membrane; Multi-pass membrane protein
  Function: Hexosyltransferase involved in N-glycan biosynthetic pathway that takes place under low-salt conditions (1.75 M instead of 3.4 M). Participates in the formation of the tetrasaccharide present at 'Asn-532' of S-layer glycoprotein Csg, consisting of a sulfated hexose, 2 hexoses and rhamnose. Together with Agl5, mediates the addition of sugars 1 and 2 to dolichol phosphate in the tetrasaccharide.
  Evidence for the pathway: experimental (PMID:24194539)
Member: Low-salt glycan biosynthesis sulfotransferase Agl7, gene agl7 (HVO_2046), UniProt D4GU60, EC 2.8.2.-
  Cofactors: Ca(2+)
  Function: Involved in N-glycan biosynthetic pathway that takes place under low-salt conditions (1.75 M instead of 3.4 M). Participates in the formation of the tetrasaccharide present at 'Asn-532' of S-layer glycoprotein Csg, consisting of a sulfated hexose, 2 hexoses and rhamnose. Mediates sulfation of sugar 1 in the tetrasaccharide.
  Evidence for the pathway: experimental (PMID:24194539)
Member: Low-salt glycan biosynthesis protein Agl8, gene agl8 (HVO_2060), UniProt D4GU73, EC 3.6.1.-
  Cofactors: Mg(2+)
  Function: Nudix hydrolase involved in N-glycan biosynthetic pathway that takes place under low-salt conditions (1.75 M instead of 3.4 M). Participates in the formation of the tetrasaccharide present at 'Asn-532' of S-layer glycoprotein Csg, consisting of a sulfated hexose, 2 hexoses and rhamnose. Mediates attachment of sugar 3 in the tetrasaccharide.
  Evidence for the pathway: experimental (PMID:24194539)
Member: Low-salt glycan biosynthesis hexosyltransferase Agl9, gene agl9 (HVO_2048), UniProt D4GU62, EC 2.4.1.-
  Function: Hexosyltransferase involved in N-glycan biosynthetic pathway that takes place under low-salt conditions (1.75 M instead of 3.4 M). Participates in the formation of the tetrasaccharide present at 'Asn-532' of S-layer glycoprotein Csg, consisting of a sulfated hexose, 2 hexoses and rhamnose. Involved in the addition of sugar 3 to the disaccharide-charged dolichol phosphate in the tetrasaccharide.
  Evidence for the pathway: experimental (PMID:24194539)
Member: Dolichyl-monophosphooligosaccharide--protein glycotransferase AglB, gene aglB (HVO_1530), UniProt D4GYH4, EC 2.4.99.21
  an archaeal dolichyl phosphooligosaccharide + [protein]-L-asparagine = an archaeal dolichyl phosphate + a glycoprotein with the oligosaccharide chain attached by N-beta-D-glycosyl linkage to a protein L-asparagine. PMID:21091511
  Cofactors: Mg(2+), Mn(2+)
  Location: Cell membrane; Multi-pass membrane protein
  Evidence for the pathway: experimental (PMID:17996897)
Member: Dolichol phosphate-mannose mannosyltransferase, gene aglS (HVO_1526), UniProt D4GYH0, EC 2.4.1.-
  Location: Cell membrane; Multi-pass membrane protein
  Function: Involved in the assembly of a N-linked pentasaccharide that decorates the S-layer glycoprotein and flagellins. Transfers mannose, the terminal pentasaccharide residue, from its dedicated dolichol phosphate carrier to the protein-bound glycan comprising the first four subunits of the N-linked pentasaccharide.
  Evidence for the pathway: experimental (PMID:23086206)
